PARVG
Organism: Homo sapiens
Identifier: Q9HBI0
Protein name: Gamma-parvin

Regulation collected from pathway and interaction resources:
1. ILK (Scaffold protein ILK) acts on PARVG [HINT, HPRD, HuRI, IntAct, PhosphoPoint, Wang; PMID 16517730, 33961781, 25416956, 31515488, 32296183]
2. Binding partners, no direction known: TLE5 [HuRI, InnateDB, IntAct; PMID 25416956, 27107012, 32296183]; USHBP1 [HuRI, IntAct; PMID 25416956, 32296183]

Intercellular roles and location: intracellular, intracellular intercellular related, plasma membrane